# Kandutsch-Russell Pathway (Cholesterol Biosynthesis) (SMP0121060, PW122328)

Organism: Homo sapiens
Category: Metabolic

## Description
The Kandutsch-Russell pathway is the alternative pathway stemming from the mevalonate pathway completing cholesterol biosynthesis. The Bloch pathway and the Kandutsch-Russell pathway are both key to a functioning human body as cholesterol aids in the development of many important nutrients and hormones, such as vitamin D. Starting in the endoplasmic reticulum, lanosterol is the first compound used in this pathway, and when catalyzed by delta(24)-sterol-reductase, becomes 24,25-dihydrolanosterol. 24,25-Dihydrolanosterol is quickly converted to 4,4-dimethyl-14a-hydroxymethyl-5a-cholesta-8-en-3b-ol with the help of the enzyme lanosterol 14-alpha demethylase. This same enzyme, lanosterol 14-alpha demethylase, is also responsible for the conversion of 4,4-dimethyl-14a-hydroxymethyl-5a-cholesta-8-en-3b-ol into 4,4-dimethyl-14a-formyl-5a-cholest-8-en-3b-ol. Lanosterol 14alpha demethylase is used once more here, to push the pathway into the inner nuclear membrane, converting 4,4-dimethyl-14a-formyl-5a-cholest-8-en-3b-ol into 4,4-dimethyl-5a-cholesta-8,14-dien-3b-ol. Now located in the inner nuclear membrane, 4,4-dimethyl-5a-cholesta-8,14-dien-3b-ol is converted into 4,4-dimethyl-5a-cholesta-8-en-3b-ol through the help of a lamin-b receptor. Entering the endoplasmic reticulum membrane, methylsterol monooxygenase 1 is used to convert 4,4-dimethyl-5a-cholesta-8-en-3b-ol into 4a-hydroxymethyl-4b-methyl-5a-cholesta-8-en-3b-ol. 4a-Hydroxymethyl-4b-methyl-5a-cholesta-8-en-3b-ol then uses methylsterol monooxygenase 1 to become 4a-formyl-4b-methyl-5a-cholesta-8-en-3b-ol. Once again, methylsterol monooxygenase 1 is used to convert 4a-formyl-4b-methyl-5a-cholesta-8-en-3b-ol into 4a-carboxy-4b-methyl-5a-cholesta-8-en-3b-ol. Now using sterol-4-alpha-carboxylate 3-dehydrogenase, 4a-carboxy-4b-methyl-5a-cholesta-8-en-3b-ol is turned into 4a-methyl-5a-cholesta-8-en-3-one. This puts the pathway in the cell membrane, where a 3-keto-steroid reductase is used to convert 4a-methyl-5a-cholesta-8-en-3b-one into 4a-methyl-5a-cholesta-8-en-3-ol. Moving back into the endoplasmic reticulum membrane, methylsterol monooxygenase 1 converts 4a-methyl-5a-cholesta-8-en-3-ol into 4a-hydroxymethyl-5a-cholesta-8-en-3b-ol. Methylsterol monooxygenase is used twice more in this pathway, first converting 4a-hydroxymethyl-5a-cholesta-8-en-3b-ol into 4a-formyl-5a-cholesta-8-en-3b-ol, then converting 4a-formyl-5a-cholesta-8-en-3b-ol into 4a-carboxy-5a-cholesta-8-en-3b-ol. Now using sterol-4-alpha-carboxylate 3 dehydrogenase, 4a-carboxy-5a-cholesta-8-en-3b-ol becomes 5a-cholesta-8-en-3-one and brings the pathway back to the cell membrane. 5a-Cholesta-8-en-3-one teams up with a 3-keto-steroid reductase to create 5a-cholest-8-en-3b-ol. Then, stepping back into the endoplasmic reticulum membrane, 5a-cholest-8-en-3b-ol enlists the help of 3-beta-hydroxysteroid-delta(8),delta(7)-isomerase to produce lathosterol. Lathosterol and lathosterol oxidase work together to make 7-dehydrocholesterol . Finally, 7-dehydrocholesterol partners with 7-dehydrocholesterol reductase to create cholesterol, completing the final step in cholesterol biosynthesis.

## Steps
1. Lanosterol + Hydrogen Ion + NADPH => NADP + 24,25-Dihydrolanosterol; enzyme: Delta(24)-sterol reductase (DHCR24); in Endoplasmic Reticulum
2. 3 FMNH2 + 3 Oxygen + 24,25-Dihydrolanosterol => 4 Water + 3 Flavin Mononucleotide + 4,4-dimethyl-14α-hydroxymethyl-5α-cholesta-8-en-3β-ol + Hydrogen Ion + Formic acid; enzyme: Lanosterol 14-alpha demethylase (CYP51A1); in Endoplasmic Reticulum
3. 3 FMNH2 + 4,4-dimethyl-14α-hydroxymethyl-5α-cholesta-8-en-3β-ol + 3 Oxygen => 4 Water + 4,4-Dimethyl-14α-formyl-5α-cholest-8-en-3β-ol + 3 Flavin Mononucleotide + Hydrogen Ion + Formic acid; enzyme: Lanosterol 14-alpha demethylase (CYP51A1); in Endoplasmic Reticulum
4. 3 FMNH2 + 4,4-Dimethyl-14α-formyl-5α-cholest-8-en-3β-ol + 3 Oxygen => 4 Water + 3 Flavin Mononucleotide + Hydrogen Ion + Formic acid + 4,4-Dimethyl-5α-cholesta-8,14-dien-3β-ol; enzyme: Lanosterol 14-alpha demethylase (CYP51A1); in Endoplasmic Reticulum
5. NADPH + 4,4-Dimethyl-5α-cholesta-8,14-dien-3β-ol + Hydrogen Ion => 4,4-Dimethyl-5a-cholesta-8-en-3b-ol + NADP; enzyme: Lamin-B receptor (LBR); in Inner Membrane
6. 3 Oxygen + 6 Fe2+ + 4,4-Dimethyl-5a-cholesta-8-en-3b-ol + 5 Hydrogen Ion => 4 Water + 6 Fe3+ + 4α-Hydroxymethyl-4β-methyl-5α-cholesta-8-en-3β-ol; enzyme: Methylsterol monooxygenase 1 (MSMO1); in Endoplasmic Reticulum Membrane
7. 3 Oxygen + 6 Fe2+ + 4α-Hydroxymethyl-4β-methyl-5α-cholesta-8-en-3β-ol + 5 Hydrogen Ion => 4 Water + 6 Fe3+ + 4α-Formyl-4β-methyl-5α-cholesta-8-en-3β-ol; enzyme: Methylsterol monooxygenase 1 (MSMO1); in Endoplasmic Reticulum Membrane
8. 3 Oxygen + 4α-Formyl-4β-methyl-5α-cholesta-8-en-3β-ol + 6 Fe2+ + 5 Hydrogen Ion => 4α-Carboxy-4β-methyl-5α-cholesta-8-en-3β-ol + 4 Water + 6 Fe3+; enzyme: Methylsterol monooxygenase 1 (MSMO1); in Endoplasmic Reticulum Membrane
9. 4α-Carboxy-4β-methyl-5α-cholesta-8-en-3β-ol + NADP => Carbon dioxide + 4α-methyl-5α-cholesta-8-en-3-one + NADPH; enzyme: Sterol-4-alpha-carboxylate 3-dehydrogenase, decarboxylating (NSDHL); in Endoplasmic Reticulum Membrane
10. 4α-methyl-5α-cholesta-8-en-3-one + Hydrogen Ion + NADPH => NADP + 4α-methyl-5α-cholesta-8-en-3-ol; enzyme: 3-keto-steroid reductase (HSD17B7); in Cell Membrane
11. 4α-methyl-5α-cholesta-8-en-3-ol + 3 Oxygen + 6 Fe2+ + 5 Hydrogen Ion => 4 Water + 6 Fe3+ + 4α-hydroxymethyl-5α-cholesta-8-en-3β-ol; enzyme: Methylsterol monooxygenase 1 (MSMO1); in Endoplasmic Reticulum Membrane
12. 3 Oxygen + 6 Fe2+ + 4α-hydroxymethyl-5α-cholesta-8-en-3β-ol + 5 Hydrogen Ion => 4 Water + 6 Fe3+ + 4α-Formyl-5α-cholesta-8-en-3β-ol; enzyme: Methylsterol monooxygenase 1 (MSMO1); in Endoplasmic Reticulum Membrane
13. 3 Oxygen + 4α-Formyl-5α-cholesta-8-en-3β-ol + 6 Fe2+ + 5 Hydrogen Ion => 4 Water + 4α-Carboxy-5α-cholesta-8-en-3β-ol + 6 Fe3+; enzyme: Methylsterol monooxygenase 1 (MSMO1); in Endoplasmic Reticulum Membrane
14. 4α-Carboxy-5α-cholesta-8-en-3β-ol + NADP => NADPH + 5α-cholesta-8-en-3-one + Hydrogen Ion; enzyme: Sterol-4-alpha-carboxylate 3-dehydrogenase, decarboxylating (NSDHL); in Endoplasmic Reticulum Membrane
15. Hydrogen Ion + NADPH + 5α-cholesta-8-en-3-one => NADP + 5a-Cholest-8-en-3b-ol; enzyme: 3-keto-steroid reductase (HSD17B7); in Cell Membrane
16. 5a-Cholest-8-en-3b-ol => Lathosterol; enzyme: 3-beta-hydroxysteroid-Delta(8),Delta(7)-isomerase (EBP); in Endoplasmic Reticulum Membrane
17. Oxygen + 2 Fe2+ + Lathosterol + 2 Hydrogen Ion => 2 Water + Fe3+ + 7-Dehydrocholesterol; enzyme: Lathosterol oxidase (SC5D); in Endoplasmic Reticulum Membrane
18. NADPH + 7-Dehydrocholesterol + Hydrogen Ion => Cholesterol + NADP; enzyme: 7-dehydrocholesterol reductase (DHCR7); in Endoplasmic Reticulum Membrane

## Linked pathways
Mevalonate Pathway (SMP0121055)

## Proteins
Lamin-B receptor (LBR, Q14739); Lanosterol 14-alpha demethylase (CYP51A1, Q16850); Sterol-4-alpha-carboxylate 3-dehydrogenase, decarboxylating (NSDHL, Q15738); Methylsterol monooxygenase 1 (MSMO1, Q15800); Lathosterol oxidase (SC5D, O75845); 3-keto-steroid reductase (HSD17B7, P56937); 7-dehydrocholesterol reductase (DHCR7, Q9UBM7); 3-beta-hydroxysteroid-Delta(8),Delta(7)-isomerase (EBP, Q15125); Delta(24)-sterol reductase (DHCR24, Q15392)

## Metabolites
24,25-Dihydrolanosterol; 4,4-Dimethyl-14α-formyl-5α-cholest-8-en-3β-ol; 4,4-Dimethyl-5a-cholesta-8-en-3b-ol; 4,4-Dimethyl-5α-cholesta-8,14-dien-3β-ol; 4,4-dimethyl-14α-hydroxymethyl-5α-cholesta-8-en-3β-ol; 4α-Carboxy-4β-methyl-5α-cholesta-8-en-3β-ol; 4α-Carboxy-5α-cholesta-8-en-3β-ol; 4α-Formyl-4β-methyl-5α-cholesta-8-en-3β-ol; 4α-Formyl-5α-cholesta-8-en-3β-ol; 4α-Hydroxymethyl-4β-methyl-5α-cholesta-8-en-3β-ol; 4α-hydroxymethyl-5α-cholesta-8-en-3β-ol; 4α-methyl-5α-cholesta-8-en-3-ol; 4α-methyl-5α-cholesta-8-en-3-one; 5a-Cholest-8-en-3b-ol; 5α-cholesta-8-en-3-one; 7-Dehydrocholesterol; Carbon dioxide; Cholesterol; FMNH2; Fe2+; Fe3+; Flavin Mononucleotide; Formic acid; Hydrogen Ion; Lanosterol; Lathosterol; NADP; NADPH; Oxygen; Water

## References
PMID 23696639, PMID 27697512, PMID 25637936, PMID 11007892, PMID 11519011, PMID 8619637, PMID 8797093, PMID 8809088, PMID 8157662, PMID 10049757, PMID 10828963, PMID 8663358